Pathway: 7-cyano-7-deazaguanine biosynthesis
Organism: Synechococcus sp. (strain CC9902)

Class: Purine metabolism

Member: 7-cyano-7-deazaguanine synthase, gene queC (Syncc9902_2238), UniProt Q3AUG1, EC 6.3.4.20
  7-carboxy-7-carbaguanine + NH4(+) + 2 ATP => 7-cyano-7-carbaguanine + 2 AMP + 2 diphosphate + 2 H(+) [RHEA:27982]
  7-carboxy-7-carbaguanine + ATP + H(+) => 7-carboxyadenylyl-7-carbaguanine + diphosphate [RHEA:85175]
  7-carboxyadenylyl-7-carbaguanine + NH4(+) => 7-amido-7-carbaguanine + AMP + 2 H(+) [RHEA:85179]
  7-amido-7-carbaguanine + ATP => 7-iminomethyladenylyl-7-carbaguanine + diphosphate [RHEA:85183]
  7-iminomethyladenylyl-7-carbaguanine => 7-cyano-7-carbaguanine + AMP + H(+) [RHEA:85187]
  Cofactors: Zn(2+)
  Function: Catalyzes the ATP-dependent conversion of 7-carboxy-7-deazaguanine (CDG) to 7-cyano-7-deazaguanine (preQ(0)).
  Evidence for the pathway: by sequence model
